Hierarchy: Anatomical Therapeutic Chemical (ATC) Classification (part 6 of 15)
KEGG BRITE hierarchy br08303

## D DERMATOLOGICALS
        D11451 Clascoterone (USAN)
      D10AX30 Various combinations
  D10B ANTI-ACNE PREPARATIONS FOR SYSTEMIC USE
    D10BA Retinoids for treatment of acne
      D10BA01 Isotretinoin [DG:DG00434]
        D00348 Isotretinoin (JAN/USP)
        D04636 Isotretinoin anisatil (USAN)
    D10BX Other anti-acne preparations for systemic use
      D10BX01 Ichtasol
        D04495 Ictasol (USAN)
D11 OTHER DERMATOLOGICAL PREPARATIONS
  D11A OTHER DERMATOLOGICAL PREPARATIONS
    D11AA Antihidrotics
      D11AA01 Glycopyrronium [DG:DG02467]
        D10938 Glycopyrronium (USAN)
        D00540 Glycopyrrolate (USP)
        D10939 Glycopyrronium tosylate (USAN)
      D11AA02 Sofpironium bromide
        D10989 Sofpironium bromide (JAN/USAN/INN)
    D11AC Medicated shampoos
      D11AC01 Cetrimide [DG:DG00428]
        C11279 Myristyltrimethylaminium bromide
        D02164 Cetrimide (JAN)
      D11AC02 Cadmium compounds
      D11AC03 Selenium compounds
        D05815 Selenium sulfide (USP)
      D11AC06 Povidone-iodine
        D00863 Povidone-iodine (JP19/USP)
      D11AC08 Sulfur compounds
      D11AC09 Xenysalate
        D03127 Biphenamine hydrochloride (USAN)
      D11AC30 Others
    D11AE Androgens for topical use
      D11AE01 Metandienone
        D00389 Metandienone (INN)
    D11AF Wart and anti-corn preparations
    D11AH Agents for dermatitis, excluding corticosteroids
      D11AH01 Tacrolimus [DG:DG00439]
        D08556 Tacrolimus (INN)
        D00107 Tacrolimus (USP/INN)
      D11AH02 Pimecrolimus
        D05480 Pimecrolimus (JAN/USAN/INN)
      D11AH03 Cromoglicic acid [DG:DG00098]
        D07753 Cromoglicic acid (INN)
        D00526 Cromolyn sodium (USP)
        D02589 Cromoglicate lisetil (INN)
        D09790 Cromoglicate lisetil hydrochloride (JAN)
      D11AH04 Alitretinoin
        D02815 Alitretinoin (USAN)
      D11AH05 Dupilumab
        D10354 Dupilumab (USAN/INN)
      D11AH06 Crisaborole
        D10873 Crisaborole (USAN/INN)
      D11AH07 Tralokinumab
        D09979 Tralokinumab (USAN/INN)
      D11AH08 Abrocitinib
        D11400 Abrocitinib (JAN/USAN)
      D11AH09 Ruxolitinib [DG:DG00719]
        D09959 Ruxolitinib (USAN/INN)
        D09960 Ruxolitinib phosphate (JAN/USAN)
      D11AH10 Lebrikizumab
        D09633 Lebrikizumab (USAN/INN)
      D11AH11 Delgocitinib
        D11046 Delgocitinib (JAN/USAN/INN)
      D11AH12 Nemolizumab
        D11080 Nemolizumab (USAN/INN)
    D11AX Other dermatologicals
      D11AX01 Minoxidil
        D00418 Minoxidil (JAN/USP/INN)
      D11AX02 Gamolenic acid
        D07213 Gamolenic acid (INN)
      D11AX03 Calcium gluconate [DG:DG00135]
        D00935 Calcium gluconate (USP)
        D05463 Calcium gluconate hydrate (JP19)
      D11AX04 Lithium succinate
      D11AX05 Magnesium sulfate
        D01108 Magnesium sulfate (USP)
      D11AX06 Mequinol
        D04926 Mequinol (USAN/INN)
      D11AX08 Tiratricol
        D07214 Tiratricol (USAN/INN)
      D11AX09 Oxaceprol
        D07215 Oxaceprol (INN)
      D11AX10 Finasteride
        D00321 Finasteride (JAN/USP/INN)
      D11AX11 Hydroquinone
        D00073 Hydroquinone (USP)
      D11AX12 Pyrithione zinc
        D01938 Pyrithione zinc (USAN/INN)
      D11AX13 Monobenzone
        D05072 Monobenzone (USP/INN)
      D11AX16 Eflornithine [DG:DG00440]
        D07883 Eflornithine (INN)
        D00829 Eflornithine hydrochloride (USAN)
      D11AX18 Diclofenac [DG:DG00441]
        D07816 Diclofenac (USAN/INN)
        D00903 Diclofenac potassium (USP)
        D00904 Diclofenac sodium (JP19/USP)
        D07817 Diclofenac diethylamine
        D07818 Diclofenac epolamine
        D07819 Diclofenac calcium
      D11AX21 Brimonidine [DG:DG00442]
        D07540 Brimonidine (INN)
        D02076 Brimonidine tartrate (JAN/USAN)
      D11AX22 Ivermectin
        D00804 Ivermectin (JAN/USP/INN)
      D11AX23 Aminobenzoate potassium
        D02906 Aminobenzoate potassium (USP)
      D11AX24 Deoxycholic acid
        D10781 Deoxycholic acid (NF/INN)
      D11AX25 Hydrogen peroxide
        D00008 Hydrogen peroxide (USP)
      D11AX26 Caffeine [DG:DG00974]
        D00528 Caffeine (USP)
        D01453 Caffeine hydrate (JP19)
        D07603 Caffeine citrate (USP)
      D11AX27 Oxymetazoline [DG:DG01029]
        D08322 Oxymetazoline (INN)
        D01022 Oxymetazoline hydrochloride (JAN/USP)
      D11AX52 Gamolenic acid, combinations
      D11AX57 Collagen, combinations

## G GENITO URINARY SYSTEM AND SEX HORMONES
G01 GYNECOLOGICAL ANTIINFECTIVES AND ANTISEPTICS
  G01A ANTIINFECTIVES AND ANTISEPTICS, EXCL. COMBINATIONS WITH CORTICOSTEROIDS
    G01AA Antibiotics
      G01AA01 Nystatin
        D00202 Nystatin (JP19/USP/INN)
      G01AA02 Natamycin
        D00884 Natamycin (USP/INN)
      G01AA03 Amphotericin B
        D00203 Amphotericin B (JP19/USP/INN)
      G01AA04 Candicidin
        D03347 Candicidin (USAN/INN)
      G01AA05 Chloramphenicol [DG:DG00399]
        D00104 Chloramphenicol (JP19/USP/INN)
        D01072 Chloramphenicol palmitate (JP19/USP)
        D02185 Chloramphenicol sodium succinate (JP19/USP)
        D07674 Chloramphenicol stearate
        D07675 Chloramphenicol succinate
        D03461 Chloramphenicol pantothenate complex (USAN/INN)
      G01AA06 Hachimycin
        D02143 Trichomycin (JP19)
      G01AA07 Oxytetracycline [DG:DG00397]
        C06624 Oxytetracycline
        D00205 Oxytetracycline (JAN/USP/INN)
        D01596 Oxytetracycline hydrochloride (JP19/USP)
        D05322 Oxytetracycline calcium (USP)
      G01AA08 Carfecillin [DG:DG00443]
        C11752 Carfecillin
        D02199 Carbenicillin phenyl sodium (USAN)
      G01AA09 Mepartricin
        D04921 Mepartricin (USAN/INN)
      G01AA10 Clindamycin [DG:DG00435]
        D00277 Clindamycin (USAN/INN)
        D01073 Clindamycin phosphate (JP19/USP)
        D01990 Clindamycin palmitate hydrochloride (JAN/USP)
        D02132 Clindamycin hydrochloride (JP19/USP)
        D10531 Clindamycin phosphate hydrate (JAN)
      G01AA11 Pentamycin
        D01829 Pentamycin (JAN)
      G01AA51 Nystatin, combinations
    G01AB Arsenic compounds
      G01AB01 Acetarsol
        D07110 Acetarsol (INN)
    G01AC Quinoline derivatives
      G01AC01 Diiodohydroxyquinoline
        D00581 Iodoquinol (USP)
      G01AC02 Clioquinol
        D03538 Clioquinol (USP/INN)
      G01AC03 Chlorquinaldol
        D07208 Chlorquinaldol (INN)
      G01AC05 Dequalinium [DG:DG00426]
        D01575 Dequalinium chloride (JAN/INN)
        D09802 Dequalinium salicylate (JAN)
      G01AC06 Broxyquinoline
        D07109 Broxyquinoline (INN)
      G01AC30 Oxyquinoline [DG:DG00002]
        D05321 Oxyquinoline (USAN)
        D02414 Oxyquinoline sulfate (NF)
    G01AD Organic acids
      G01AD01 Lactic acid
        D00111 Lactic acid (JP19/USP)
      G01AD02 Acetic acid
        D00010 Acetic acid, glacial (USP)
      G01AD03 Ascorbic acid [DG:DG00126]
        D00018 Ascorbic acid (JP19/USP/INN)
        D05853 Sodium ascorbate (USP/INN)
        D07575 Ascorbic acid calcium salt
    G01AE Sulfonamides
      G01AE01 Sulfatolamide
        D01127 Sulfatolamide (JAN/INN)
      G01AE10 Combinations of sulfonamides
    G01AF Imidazole derivatives
      G01AF01 Metronidazole [DG:DG00006]
        D00409 Metronidazole (JP19/USP/INN)
        D05016 Metronidazole hydrochloride (USAN)
        D05017 Metronidazole phosphate (USAN)
        D08214 Metronidazole benzoate (USP)
      G01AF02 Clotrimazole
        D00282 Clotrimazole (JP19/USP/INN)
      G01AF04 Miconazole [DG:DG00004]
        D00416 Miconazole (JP19/USP/INN)
        D00882 Miconazole nitrate (JP19/USP)
      G01AF05 Econazole [DG:DG00363]
        D03936 Econazole (USAN/INN)
        D00881 Econazole nitrate (JAN/USP)
      G01AF06 Ornidazole
        D05274 Ornidazole (USAN/INN)
      G01AF07 Isoconazole [DG:DG00365]
        D04624 Isoconazole (USAN/INN)
        D01480 Isoconazole nitrate (JAN)
      G01AF08 Tioconazole
        D00890 Tioconazole (JAN/USP/INN)
      G01AF11 Ketoconazole
        D00351 Ketoconazole (JP19/USP)
      G01AF12 Fenticonazole [DG:DG00368]
        D02582 Fenticonazole (INN)
        D02583 Fenticonazole nitrate (USAN)
      G01AF13 Azanidazole
        D03028 Azanidazole (USAN/INN)
      G01AF14 Propenidazole
        D07430 Propenidazole (INN)
      G01AF15 Butoconazole [DG:DG00444]
        D07598 Butoconazole (INN)
        D00880 Butoconazole nitrate (USP)
      G01AF16 Omoconazole [DG:DG00369]
        D08296 Omoconazole (INN)
        D01664 Omoconazole nitrate (JAN/USAN)
      G01AF17 Oxiconazole [DG:DG00367]
        D08313 Oxiconazole (INN)
        D00885 Oxiconazole nitrate (JAN/USAN)
      G01AF18 Flutrimazole
        D07193 Flutrimazole (INN)
      G01AF19 Sertaconazole [DG:DG00370]
        D06883 Sertaconazole (INN)
        D08510 Sertaconazole nitrate
      G01AF20 Combinations of imidazole derivatives
      G01AF21 Tinidazole
        D01426 Tinidazole (JP19/USP/INN)
      G01AF55 Econazole, combinations
    G01AG Triazole derivatives
      G01AG02 Terconazole
        D00888 Terconazole (USP/INN)
    G01AX Other antiinfectives and antiseptics
      G01AX01 Clodantoin
        D03462 Chlordantoin (USAN)
      G01AX02 Inosine [DG:DG00407]
        D00054 Inosine (JAN/INN)
        D01995 Inosine pranobex (JAN)
      G01AX03 Policresulen
        D07207 Policresulen (INN)
      G01AX05 Nifuratel
        D01050 Nifuratel (USAN)
      G01AX06 Furazolidone
        D00830 Furazolidone (USP/INN)
      G01AX09 Methylrosaniline
        D01046 Gentian violet (USP)
      G01AX11 Povidone-iodine
        D00863 Povidone-iodine (JP19/USP)
      G01AX12 Ciclopirox [DG:DG00374]
        D03488 Ciclopirox (USP/INN)
        D01364 Ciclopirox olamine (JAN/USP)
      G01AX13 Protiofate
        D07216 Protiofate (INN)
      G01AX14 Lactobacillus
      G01AX15 Copper usnate
      G01AX16 Hexetidine
        D07068 Hexetidine (INN)
      G01AX17 Dapivirine
        D11246 Dapivirine (USAN/INN)
      G01AX66 Octenidine, combinations
  G01B ANTIINFECTIVES/ANTISEPTICS IN COMBINATION WITH CORTICOSTEROIDS
    G01BA Antibiotics and corticosteroids
    G01BC Quinoline derivatives and corticosteroids
    G01BD Antiseptics and corticosteroids
    G01BE Sulfonamides and corticosteroids
    G01BF Imidazole derivatives and corticosteroids
G02 OTHER GYNECOLOGICALS
  G02A UTEROTONICS
    G02AB Ergot alkaloids
      G02AB01 Methylergometrine [DG:DG00445]
        D08207 Methylergometrine (INN)
        D00680 Methylergonovine maleate (USP)
      G02AB02 Ergot alkaloids
        D07906 Ergotamine (INN)
      G02AB03 Ergometrine [DG:DG00446]
        D07905 Ergometrine (INN)
        D01163 Ergonovine maleate (USP)
    G02AC Ergot alkaloids and oxytocin incl. analogues, in combination
      G02AC01 Methylergometrine and oxytocin
    G02AD Prostaglandins
      G02AD01 Dinoprost [DG:DG00447]
        D00081 Dinoprost (JP19/USAN/INN)
        D01352 Dinoprost tromethamine (JAN/USP)
      G02AD02 Dinoprostone [DG:DG00448]
        D00079 Dinoprostone (JAN/USP/INN)
        D03269 Dinoprostone betadex (JAN)
      G02AD03 Gemeprost
        D02073 Gemeprost (JAN/USAN/INN)
      G02AD04 Carboprost [DG:DG00449]
        D02343 Carboprost (USAN/INN)
        D00682 Carboprost tromethamine (USP)
        D03399 Carboprost methyl (USAN)
      G02AD05 Sulprostone
        D02725 Sulprostone (USAN/INN)
      G02AD06 Misoprostol
        D00419 Misoprostol (JAN/USP/INN)
    G02AX Other uterotonics
  G02B CONTRACEPTIVES FOR TOPICAL USE
    G02BA Intrauterine contraceptives
      G02BA01 Plastic IUD
      G02BA02 Plastic IUD with copper
      G02BA03 Plastic IUD with progestogen
    G02BB Intravaginal contraceptives
      G02BB01 Vaginal ring with progestogen and estrogen
      G02BB02 Vaginal ring with progestogen
  G02C OTHER GYNECOLOGICALS
    G02CA Sympathomimetics, labour repressants
      G02CA01 Ritodrine [DG:DG00450]
        D02359 Ritodrine (USAN/INN)
        D01263 Ritodrine hydrochloride (JP19/USP)
      G02CA02 Buphenine [DG:DG00278]
        D07551 Buphenine (INN)
        D01543 Nylidrin hydrochloride (JAN)
      G02CA03 Fenoterol [DG:DG00451]
        D04157 Fenoterol (USAN/INN)
        D01428 Fenoterol hydrobromide (JAN)
    G02CB Prolactine inhibitors
      G02CB01 Bromocriptine [DG:DG00452]
        D03165 Bromocriptine (USAN/INN)
        D00780 Bromocriptine mesylate (USP)
      G02CB02 Lisuride [DG:DG00453]
        D08132 Lisuride (INN)
        D01462 Lisuride maleate (JAN)
      G02CB03 Cabergoline
        D00987 Cabergoline (JP19/USP/INN)
      G02CB04 Quinagolide [DG:DG00454]
        D07217 Quinagolide (INN/BAN)
        D08457 Quinagolide hydrochloride (BAN)
      G02CB05 Metergoline
        D07218 Metergoline (INN)
      G02CB06 Terguride
        D01348 Terguride (JAN/INN)
    G02CC Antiinflammatory products for vaginal administration
      G02CC01 Ibuprofen [DG:DG00245]
        D00126 Ibuprofen (JP19/USP/INN)
        D01122 Ibuprofen piconol (JP19/USAN)
        D04490 Ibuprofen aluminum (USAN)
        D06606 Ibuprofen lysine (USAN)
        D08058 Ibuprofen arginine salt
        D08059 Ibuprofen sodium
        D09760 Ibuprofen sodium (USAN)
        D12597 Ibuprofen trelamine (USAN)
        D12598 Ibuprofen trelamine hydrochloride (USAN)
      G02CC02 Naproxen [DG:DG00455]
        D00118 Naproxen (JP19/USP/INN)
        D00970 Naproxen sodium (USP)
        D10017 Naproxen etemesil (USAN)
      G02CC03 Benzydamine [DG:DG00014]
        D07516 Benzydamine (INN)
        D01410 Benzydamine hydrochloride (JAN/USAN)
        D07517 Benzydamine salicylate
      G02CC04 Flunoxaprofen
        D07219 Flunoxaprofen (INN)
    G02CX Other gynecologicals
      G02CX01 Atosiban [DG:DG02835]
        D03008 Atosiban (USAN/INN)
        D07475 Atosiban acetate
      G02CX02 Flibanserin
        D02577 Flibanserin (USAN/INN)
      G02CX03 Agni casti fructus
      G02CX04 Cimicifugae rhizoma
        D06745 Cimicifuga rhizome (JP19)
      G02CX05 Bremelanotide [DG:DG03063]
        D06569 Bremelanotide (USAN/INN)
        D11629 Bremelanotide acetate (USAN)
      G02CX06 Fezolinetant
        D11976 Fezolinetant (JAN/USAN)
      G02CX07 Elinzanetant
        D12123 Elinzanetant (USAN/INN)
G03 SEX HORMONES AND MODULATORS OF THE GENITAL SYSTEM
  G03A HORMONAL CONTRACEPTIVES FOR SYSTEMIC USE
    G03AA Progestogens and estrogens, fixed combinations
      G03AA01 Etynodiol and ethinylestradiol
        D04460 Ethinylestradiol and ethynodiol diacetate
      G03AA02 Quingestanol and ethinylestradiol
      G03AA03 Lynestrenol and ethinylestradiol
      G03AA04 Megestrol and ethinylestradiol
      G03AA05 Norethisterone and ethinylestradiol
        D04483 Ethinylestradiol and norethisterone
      G03AA06 Norgestrel and ethinylestradiol
        D04463 Norgestrel and ethinylestradiol tablets (JP19)
      G03AA07 Levonorgestrel and ethinylestradiol
        D04482 Ethinylestradiol and levonorgestrel
      G03AA08 Medroxyprogesterone and ethinylestradiol
      G03AA09 Desogestrel and ethinylestradiol
        D04484 Desogestrel and ethinylestradiol
      G03AA10 Gestodene and ethinylestradiol
      G03AA11 Norgestimate and ethinylestradiol
        D10590 Norgestimate and ethinyl estradiol
      G03AA12 Drospirenone and ethinylestradiol
        D09741 Drospirenone and ethinylestradiol
      G03AA13 Norelgestromin and ethinylestradiol
        D10839 Norelgestromin and ethinyl estradiol
      G03AA14 Nomegestrol and estradiol
        D10856 Nomegestrol acetate and estradiol
      G03AA15 Chlormadinone and ethinylestradiol
        D04464 Chlormadinone acetate and mestranol
      G03AA16 Dienogest and ethinylestradiol
      G03AA17 Medroxyprogesterone and estradiol
      G03AA18 Drospirenone and estetrol
        D12047 Drospirenone and estetrol
    G03AB Progestogens and estrogens, sequential preparations
      G03AB01 Megestrol and ethinylestradiol
      G03AB02 Lynestrenol and ethinylestradiol
      G03AB03 Levonorgestrel and ethinylestradiol
        D04482 Ethinylestradiol and levonorgestrel
      G03AB04 Norethisterone and ethinylestradiol
        D04483 Ethinylestradiol and norethisterone
      G03AB05 Desogestrel and ethinylestradiol
        D04484 Desogestrel and ethinylestradiol
      G03AB06 Gestodene and ethinylestradiol
      G03AB07 Chlormadinone and ethinylestradiol
      G03AB08 Dienogest and estradiol
        D10461 Dienogest and estradiol valerate
      G03AB09 Norgestimate and ethinylestradiol
        D10590 Norgestimate and ethinyl estradiol
    G03AC Progestogens
      G03AC01 Norethisterone [DG:DG00456]
        D00182 Norethindrone (USP)
        D00953 Norethindrone acetate (USP)
        D08285 Norethisterone enantate
      G03AC02 Lynestrenol
        D01580 Lynestrenol (JAN/USAN)
      G03AC03 Levonorgestrel
        D00950 Levonorgestrel (JAN/USP/INN)
      G03AC04 Quingestanol
        D05679 Quingestanol acetate (USAN)
      G03AC05 Megestrol [DG:DG00457]
        D08167 Megestrol (INN)
        D00952 Megestrol acetate (USP)
      G03AC06 Medroxyprogesterone [DG:DG00458]
        D08166 Medroxyprogesterone (INN)
        D00951 Medroxyprogesterone acetate (JP19/USP)
      G03AC07 Norgestrienone
        D07220 Norgestrienone (INN)
      G03AC08 Etonogestrel
        D04104 Etonogestrel (USAN/INN)
      G03AC09 Desogestrel
        D02367 Desogestrel (USAN/INN)
      G03AC10 Drospirenone
        D03917 Drospirenone (JAN/USP/INN)
    G03AD Emergency contraceptives
      G03AD01 Levonorgestrel
        D00950 Levonorgestrel (JAN/USP/INN)
      G03AD02 Ulipristal [DG:DG00459]
        D09567 Ulipristal (USAN/INN)
        D09687 Ulipristal acetate (JAN/USAN)
  G03B ANDROGENS
    G03BA 3-oxoandrosten (4) derivatives
      G03BA01 Fluoxymesterone
        D00327 Fluoxymesterone (JAN/USP/INN)
      G03BA02 Methyltestosterone
        D00408 Methyltestosterone (JP19/USP/INN)
      G03BA03 Testosterone [DG:DG00460]
        D00075 Testosterone (JAN/USP)
        D00957 Testosterone cypionate (USP)
        D00958 Testosterone enanthate (JP19/USP)
        D00959 Testosterone propionate (JP19/USP)
        D06085 Testosterone ketolaurate (USAN/INN)
        D06086 Testosterone phenylacetate (USAN)
        D06087 Testosterone undecanoate (USAN)
        D08573 Testosterone decanoate
        D08574 Testosterone phenylpropionate
    G03BB 5-androstanon (3) derivatives
      G03BB01 Mesterolone
        D04947 Mesterolone (USAN/INN)
      G03BB02 Androstanolone
        D07456 Androstanolone (INN)
  G03C ESTROGENS [DG:DG01584]
    G03CA Natural and semisynthetic estrogens, plain
      G03CA01 Ethinylestradiol [DG:DG00461]
        D00554 Ethinyl estradiol (USP)
        D07928 Ethinylestradiol propanesulfonate
      G03CA03 Estradiol [DG:DG00462]
        D00105 Estradiol (JAN/USP/INN)
        D01413 Estradiol valerate (JAN/USP/INN)
        D01617 Estradiol dipropionate (JAN)
        D01953 Estradiol benzoate (JP19/USP)
        D04061 Estradiol acetate (USAN)
        D04063 Estradiol cypionate (USP)
        D04064 Estradiol enanthate (USAN)
        D04065 Estradiol undecylate (USAN/INN)
        D07918 Estradiol hemihydrate
        D07919 Estradiol 17 beta-hemisuccinate
      G03CA04 Estriol [DG:DG00463]
        D00185 Estriol (JP19/USP)
        D01986 Estriol tripropionate (JAN)
        D01989 Estriol diacetate benzoate (JAN)
        D07920 Estriol succinate
        D07921 Estriol sodium succinate (BAN)
      G03CA06 Chlorotrianisene
        D00269 Chlorotrianisene (INN)
      G03CA07 Estrone [DG:DG00464]
        D00067 Estrone (JAN/USP/INN)
        D00312 Estrone sodium sulfate
        D00948 Estropipate (USP)
      G03CA09 Promestriene
        D07221 Promestriene (INN)
      G03CA10 Estetrol [DG:DG03027]
        D11513 Estetrol (USAN)
        D11514 Estetrol (JAN/USAN)
      G03CA53 Estradiol, combinations
      G03CA57 Conjugated estrogens [DG:DG00465]
        D04070 Estrogens, conjugated (JAN/USP)
        D05987 Synthetic conjugated estrogens, B (USAN)
    G03CB Synthetic estrogens, plain
      G03CB01 Dienestrol
        D00898 Dienestrol (USP/INN)
      G03CB02 Diethylstilbestrol [DG:DG00466]
        D00577 Diethylstilbestrol (USP/INN)
        D00946 Diethylstilbestrol diphosphate (USP)
        D07826 Hexestrol diphosphate sodium
      G03CB03 Methallenestril
        C07621 Methallenestril
      G03CB04 Moxestrol
        C14757 Moxestrol
    G03CC Estrogens, combinations with other drugs
      G03CC02 Dienestrol
        D00898 Dienestrol (USP/INN)
      G03CC03 Methallenestril
        C07621 Methallenestril
      G03CC04 Estrone [DG:DG00464]
        D00067 Estrone (JAN/USP/INN)
        D00312 Estrone sodium sulfate
        D00948 Estropipate (USP)
      G03CC05 Diethylstilbestrol [DG:DG00466]
        D00577 Diethylstilbestrol (USP/INN)
        D00946 Diethylstilbestrol diphosphate (USP)
        D07826 Hexestrol diphosphate sodium
      G03CC06 Estriol [DG:DG00463]
        D00185 Estriol (JP19/USP)
        D01986 Estriol tripropionate (JAN)
        D01989 Estriol diacetate benzoate (JAN)
        D07920 Estriol succinate
        D07921 Estriol sodium succinate (BAN)
      G03CC07 Conjugated estrogens and bazedoxifene
        D10579 Conjugated estrogens and bazedoxifene acetate
    G03CX Other estrogens
      G03CX01 Tibolone
        D01639 Tibolone (JAN/USAN/INN)
  G03D PROGESTOGENS
    G03DA Pregnen (4) derivatives
      G03DA01 Gestonorone
        D01159 Gestonorone caproate (JAN/USAN)
      G03DA02 Medroxyprogesterone [DG:DG00458]
        D08166 Medroxyprogesterone (INN)
        D00951 Medroxyprogesterone acetate (JP19/USP)
      G03DA03 Hydroxyprogesterone [DG:DG00467]
        D08052 Hydroxyprogesterone (INN)
        D00949 Hydroxyprogesterone caproate (JAN/USP/INN)
        D08053 Hydroxyprogesterone 17alfa-acetate
      G03DA04 Progesterone
        D00066 Progesterone (JP19/USP/INN)
    G03DB Pregnadien derivatives
      G03DB01 Dydrogesterone
        D01217 Dydrogesterone (JP19/USP/INN)
      G03DB02 Megestrol [DG:DG00457]
        D08167 Megestrol (INN)
        D00952 Megestrol acetate (USP)
      G03DB03 Medrogestone
        D04885 Medrogestone (USAN/INN)
      G03DB04 Nomegestrol [DG:DG00468]
        D07222 Nomegestrol (USAN/INN)
        D08281 Nomegestrol acetate (USAN)
      G03DB05 Demegestone
        D07223 Demegestone (INN)
      G03DB06 Chlormadinone [DG:DG00469]
        D07670 Chlormadinone (INN)
        D01299 Chlormadinone acetate (JP19/USAN)
      G03DB07 Promegestone
        D08431 Promegestone (INN)
      G03DB08 Dienogest
        D03799 Dienogest (JAN/USAN/INN)
    G03DC Estren derivatives
      G03DC01 Allylestrenol
        D01374 Allylestrenol (JAN/INN)
      G03DC02 Norethisterone [DG:DG00456]
        D00182 Norethindrone (USP)
        D00953 Norethindrone acetate (USP)
        D08285 Norethisterone enantate
      G03DC03 Lynestrenol
        D01580 Lynestrenol (JAN/USAN)
      G03DC04 Ethisterone
        C14487 Ethisterone
      G03DC06 Etynodiol [DG:DG00470]
        D07939 Etynodiol (INN)
        D01294 Ethynodiol diacetate (JAN/USP)
      G03DC31 Methylestrenolone
        C14491 Normethandrolone
  G03E ANDROGENS AND FEMALE SEX HORMONES IN COMBINATION
    G03EA Androgens and estrogens
      G03EA01 Methyltestosterone and estrogen
      G03EA02 Testosterone and estrogen
        D01921 Estradiol and testosterone
        D04451 Testosterone enanthate, testosterone propionate and estradiol dipropionate
        D04453 Testosterone enanthate, Testosterone propionate and estradiol valerate
        D04454 Testosterone enanthate and estradiol valerate
        D04472 Pregnenolone, androstenedione, testosterone, estrone and dried thyroide
      G03EA03 Prasterone and estrogen
    G03EB Androgen, progestogen and estrogen in combination
    G03EK Androgens and female sex hormones in combination with other drugs
      G03EK01 Methyltestosterone
        D00408 Methyltestosterone (JP19/USP/INN)
  G03F PROGESTOGENS AND ESTROGENS IN COMBINATION
    G03FA Progestogens and estrogens, fixed combinations
      G03FA01 Norethisterone and estrogen
        D04462 Norethisterone and mestranol
        D04483 Ethinylestradiol and norethisterone
        D09188 Estradiol and norethindrone
      G03FA02 Hydroxyprogesterone and estrogen
        D04457 Hydroxyprogesterone caproate and estradiol dipropionate
        D04465 Hydroxyprogesterone caproate and estradiol benzoate
      G03FA03 Ethisterone and estrogen
      G03FA04 Progesterone and estrogen
        D04459 Progesterone and estradiol
      G03FA05 Methylnortestosterone and estrogen
      G03FA06 Etynodiol and estrogen
        D04460 Ethinylestradiol and ethynodiol diacetate
      G03FA07 Lynestrenol and estrogen
        D04466 Mestranol and lynestrenol
      G03FA08 Megestrol and estrogen
      G03FA09 Noretynodrel and estrogen
      G03FA10 Norgestrel and estrogen
        D04463 Norgestrel and ethinylestradiol tablets (JP19)
      G03FA11 Levonorgestrel and estrogen
        D04482 Ethinylestradiol and levonorgestrel
        D09187 Estradiol and levonorgestrel
      G03FA12 Medroxyprogesterone and estrogen
      G03FA13 Norgestimate and estrogen
      G03FA14 Dydrogesterone and estrogen
      G03FA15 Dienogest and estrogen
      G03FA16 Trimegestone and estrogen
      G03FA17 Drospirenone and estrogen
    G03FB Progestogens and estrogens, sequential preparations
      G03FB01 Norgestrel and estrogen
        D04463 Norgestrel and ethinylestradiol tablets (JP19)
      G03FB02 Lynestrenol and estrogen
        D04466 Mestranol and lynestrenol
      G03FB03 Chlormadinone and estrogen
        D04464 Chlormadinone acetate and mestranol
      G03FB04 Megestrol and estrogen
      G03FB05 Norethisterone and estrogen
        D04462 Norethisterone and mestranol
        D04483 Ethinylestradiol and norethisterone
        D09188 Estradiol and norethindrone
      G03FB06 Medroxyprogesterone and estrogen
      G03FB07 Medrogestone and estrogen
      G03FB08 Dydrogesterone and estrogen
      G03FB09 Levonorgestrel and estrogen
        D04482 Ethinylestradiol and levonorgestrel
        D09187 Estradiol and levonorgestrel
      G03FB10 Desogestrel and estrogen
        D04484 Desogestrel and ethinylestradiol
      G03FB11 Trimegestone and estrogen
      G03FB12 Nomegestrol and estrogen
  G03G GONADOTROPINS AND OTHER OVULATION STIMULANTS
    G03GA Gonadotropins
      G03GA01 Chorionic gonadotrophin
        D06457 Gonadotropin, chorionic (USP)
      G03GA02 Human menopausal gonadotrophin [DG:DG00472]
        D02692 Menotropins (USAN)
        D06459 Purified human menopausal gonadotrophin (JAN)
      G03GA03 Serum gonadotrophin
        D05258 Serum gonadotrophin (JAN)
      G03GA04 Urofollitropin
        D06269 Urofollitropin (USAN/INN)
      G03GA05 Follitropin alfa
        D04429 Follitropin alfa (genetical recombination) (JAN)
      G03GA06 Follitropin beta
        D04430 Follitropin beta (genetical recombination) (JAN)
      G03GA07 Lutropin alfa
        D04824 Lutropin alfa (USAN/INN)
      G03GA08 Choriogonadotropin alfa
        D03478 Choriogonadotropin alfa (USAN/INN)
      G03GA09 Corifollitropin alfa
        D08895 Corifollitropin alfa (INN/USAN)
      G03GA10 Follitropin delta
        D06400 Follitropin delta (USAN)
      G03GA30 Combinations
        D10848 Follitropin alfa and lutropin alfa
    G03GB Ovulation stimulants, synthetic
      G03GB01 Cyclofenil
        D01281 Cyclofenil (JAN/INN)
      G03GB02 Clomifene [DG:DG00474]
        D07726 Clomifene (INN)
        D00962 Clomiphene citrate (USP)
      G03GB03 Epimestrol
        D04021 Epimestrol (USAN/INN)
  G03H ANTIANDROGENS
    G03HA Antiandrogens, plain
      G03HA01 Cyproterone [DG:DG00475]
        D07766 Cyproterone (INN)
        D01368 Cyproterone acetate (JAN/USAN)
    G03HB Antiandrogens and estrogens
      G03HB01 Cyproterone and estrogen
  G03X OTHER SEX HORMONES AND MODULATORS OF THE GENITAL SYSTEM
    G03XA Antigonadotropins and similar agents
      G03XA01 Danazol
        D00289 Danazol (JP19/USP/INN)
      G03XA02 Gestrinone
        D04317 Gestrinone (USAN/INN)
    G03XB Progesterone receptor modulators
      G03XB01 Mifepristone
        D00585 Mifepristone (JAN/USAN/INN)
      G03XB02 Ulipristal [DG:DG00459]
        D09567 Ulipristal (USAN/INN)
        D09687 Ulipristal acetate (JAN/USAN)
      G03XB51 Mifepristone, combinations
        D12586 Mifepristone and misoprostol
    G03XC Selective estrogen receptor modulators
      G03XC01 Raloxifene [DG:DG00476]
        D08465 Raloxifene (INN)
        D02217 Raloxifene hydrochloride (JAN/USP)
        D10606 Raloxifene hydrochloride hydrate (JAN)
      G03XC02 Bazedoxifene
        D03062 Bazedoxifene acetate (JAN/USAN)
      G03XC03 Lasofoxifene
        D04672 Lasofoxifene tartrate (JAN/USAN)
      G03XC04 Ormeloxifene
        D08301 Ormeloxifene (INN)
      G03XC05 Ospemifene
        D08958 Ospemifene (INN/USAN/BAN)
    G03XX Other sex hormones and modulators of the genital system
      G03XX01 Prasterone [DG:DG00141]
        D08409 Prasterone (USAN/INN)
        D01616 Sodium prasterone sulfate hydrate (JP19)
G04 UROLOGICALS
  G04B UROLOGICALS
    G04BA Acidifiers
      G04BA01 Ammonium chloride
        D01139 Ammonium chloride (JAN/USP)
      G04BA03 Calcium chloride [DG:DG00137]
        C08130 Calcium chloride anhydrous
        D02256 Calcium chloride (USP)
    G04BC Urinary concrement solvents
    G04BD Drugs for urinary frequency and incontinence
      G04BD01 Emepronium
        D07224 Emepronium bromide (INN)
      G04BD02 Flavoxate [DG:DG00477]
        D07961 Flavoxate (INN)
        D00718 Flavoxate hydrochloride (JP19/USP)
      G04BD03 Meladrazine
        D07225 Meladrazine (INN/BAN)
      G04BD04 Oxybutynin [DG:DG00478]
        D00465 Oxybutynin (USAN/INN)
        D00722 Oxybutynin chloride (USP)
      G04BD05 Terodiline
        D01873 Terodiline hydrochloride (JAN/USAN)
      G04BD06 Propiverine [DG:DG00479]
        D08441 Propiverine (INN)
        D01007 Propiverine hydrochloride (JP19)
      G04BD07 Tolterodine [DG:DG00480]
        D00646 Tolterodine (USAN/INN)
        D01148 Tolterodine tartrate (JAN/USP)
      G04BD08 Solifenacin [DG:DG00481]
        D08522 Solifenacin (INN)
        D01269 Solifenacin succinate (JAN/USAN/INN)
      G04BD09 Trospium
        D01103 Trospium chloride (JAN/USP/INN)
      G04BD10 Darifenacin [DG:DG00482]
        D03654 Darifenacin (USAN/INN)
        D01699 Darifenacin hydrobromide (JAN/USAN)
      G04BD11 Fesoterodine [DG:DG00483]
        D07226 Fesoterodine (INN)
        D08923 Fesoterodine fumarate (JAN/USAN)
      G04BD12 Mirabegron
        D09535 Mirabegron (JAN/USAN/INN)
      G04BD13 Desfesoterodine
        D10853 Desfesoterodine (INN)
      G04BD14 Imidafenacin
        D06273 Imidafenacin (JAN/INN)
      G04BD15 Vibegron
        D10433 Vibegron (JAN/USAN/INN)
    G04BE Drugs used in erectile dysfunction
      G04BE01 Alprostadil [DG:DG00239]
        D00180 Alprostadil (JP19/USP/INN)
        D02705 Alprostadil alfadex (JP19)
      G04BE02 Papaverine [DG:DG00043]
        D07425 Papaverine (BAN)
        D02218 Papaverine hydrochloride (JP19/USP)
        D07439 Papaverine sulfate
      G04BE03 Sildenafil [DG:DG00484]
        D08514 Sildenafil (INN)
        D02229 Sildenafil citrate (JAN/USP)
      G04BE04 Yohimbine [DG:DG00485]
        D08685 Yohimbine (DCF)
        D06671 Yohimbine hydrochloride (USP)
      G04BE06 Moxisylyte [DG:DG00287]
        D08239 Moxisylyte (INN)
        D01571 Moxisylyte hydrochloride (JAN)
      G04BE07 Apomorphine [DG:DG00486]
        D07460 Apomorphine (BAN)
        D02004 Apomorphine hydrochloride (USP)
      G04BE08 Tadalafil
        D02008 Tadalafil (JAN/USP/INN)
      G04BE09 Vardenafil [DG:DG00487]
        D08668 Vardenafil (USAN/INN)
        D02731 Vardenafil dihydrochoride (USAN)
        D03260 Vardenafil hydrochloride hydrate (JAN)
        D09989 Vardenafil hydrochloride (USP)
      G04BE10 Avanafil
        D03217 Avanafil (USAN/INN)
      G04BE11 Udenafil
        D10027 Udenafil (USAN/INN)
      G04BE30 Combinations
      G04BE52 Papaverine, combinations
    G04BX Other urologicals
      G04BX01 Magnesium hydroxide
        D00731 Magnesium hydroxide (JAN/USP)
      G04BX03 Acetohydroxamic acid
        D00220 Acetohydroxamic acid (USP/INN)
      G04BX06 Phenazopyridine [DG:DG00488]
        D08346 Phenazopyridine (INN)
        D05450 Phenazopyridine hydrochloride (USP)
      G04BX10 Succinimide
        D08532 Succinimide
      G04BX11 Collagen
        C00211 Collagen
      G04BX12 Phenyl salicylate
        C14163 Phenyl salicylate
      G04BX13 Dimethyl sulfoxide
        D01043 Dimethyl sulfoxide (JAN/USP/INN)
      G04BX14 Dapoxetine
        D03649 Dapoxetine hydrochloride (USAN)
      G04BX15 Pentosan polysulfate sodium
        D05428 Pentosan polysulfate sodium (USAN/INN)
      G04BX16 Tiopronin
        D01430 Tiopronin (JAN/INN)
      G04BX17 Sodium salicylate and methenamine
  G04C DRUGS USED IN BENIGN PROSTATIC HYPERTROPHY
    G04CA Alpha-adrenoreceptor antagonists
      G04CA01 Alfuzosin [DG:DG00489]
        D07124 Alfuzosin (INN)
        D01692 Alfuzosin hydrochloride (JAN/USAN)
      G04CA02 Tamsulosin [DG:DG00490]
        D08560 Tamsulosin (INN)
        D01024 Tamsulosin hydrochloride (JP19/USP)
      G04CA03 Terazosin [DG:DG00491]
        D08569 Terazosin (INN)
        D00610 Terazosin hydrochloride (USP)
        D11585 Terazosin hydrochloride anhydrous
      G04CA04 Silodosin
        D01965 Silodosin (JP19/INN)
      G04CA51 Alfuzosin and finasteride
      G04CA52 Tamsulosin and dutasteride
        D11389 Dutasteride and tamsulosin
      G04CA53 Tamsulosin and solifenacin
      G04CA54 Tamsulosin and tadalafil
      G04CA55 Doxazosin and finasteride
    G04CB Testosterone-5-alpha reductase inhibitors
      G04CB01 Finasteride
        D00321 Finasteride (JAN/USP/INN)
      G04CB02 Dutasteride
        D03820 Dutasteride (JAN/USP/INN)
      G04CB51 Finasteride and tadalafil
        D12486 Finasteride and tadalafil
    G04CX Other drugs used in benign prostatic hypertrophy
      G04CX01 Prunus africanae cortex
      G04CX02 Sabalis serrulatae fructus
      G04CX03 Mepartricin
        D04921 Mepartricin (USAN/INN)
      G04CX04 Fexapotide [DG:DG02956]
        D11247 Fexapotide (USAN/INN)
        D11248 Fexapotide triflutate (USAN)

## H SYSTEMIC HORMONAL PREPARATIONS, EXCL. SEX HORMONES AND INSULINS
H01 PITUITARY AND HYPOTHALAMIC HORMONES AND ANALOGUES
  H01A ANTERIOR PITUITARY LOBE HORMONES AND ANALOGUES
    H01AA ACTH
      H01AA01 Corticotropin [DG:DG00492]
        D00146 Corticotropin (USP/INN)
        D03593 Corticotropin zinc hydroxide
        D06544 Corticotropin, repository (USP)
      H01AA02 Tetracosactide [DG:DG00493]
        D00284 Cosyntropin (USP)
        D02105 Tetracosactide acetate (JAN)
    H01AB Thyrotropin
      H01AB01 Thyrotropin alfa
        D06120 Thyrotropin alfa (USAN/INN)
    H01AC Somatropin and somatropin agonists
      H01AC01 Somatropin
        D02691 Somatropin (USP/INN)
      H01AC02 Somatrem
        D05884 Somatrem (USAN)
      H01AC03 Mecasermin
        D03297 Mecasermin (USAN/INN)
      H01AC04 Sermorelin [DG:DG00494]
        D08509 Sermorelin (INN)
        D02117 Sermorelin acetate (USAN)
      H01AC05 Mecasermin rinfabate
        D04870 Mecasermin rinfabate (USAN/INN)
      H01AC06 Tesamorelin [DG:DG00495]
        D06655 Tesamorelin (USAN)
        D09015 Tesamorelin acetate (USAN)
      H01AC07 Somapacitan
        D11194 Somapacitan (USAN/INN)
      H01AC08 Somatrogon
        D10990 Somatrogon (USAN/INN)
      H01AC09 Lonapegsomatropin
        D11486 Lonapegsomatropin (USAN/INN)
    H01AX Other anterior pituitary lobe hormones and analogues
      H01AX01 Pegvisomant
        D05394 Pegvisomant (USAN/INN)
  H01B POSTERIOR PITUITARY LOBE HORMONES
    H01BA Vasopressin and analogues [DG:DG01952]
      H01BA01 Vasopressin (Argipressin) [DG:DG00496]
        D00101 Vasopressin (JP19/USP)
        D09820 Vasopressin tannate (JAN)
        D02983 Argipressin tannate (USAN)
      H01BA02 Desmopressin [DG:DG00497]
        D00291 Desmopressin (INN)
        D02235 Desmopressin acetate (USP)
      H01BA03 Lypressin
        D00366 Lypressin (USAN/INN)
      H01BA04 Terlipressin [DG:DG00498]
        D06672 Terlipressin (USAN/INN)
        D08571 Terlipressin acetate (JAN)
      H01BA05 Ornipressin
        D07227 Ornipressin (INN)
    H01BB Oxytocin and analogues
      H01BB01 Demoxytocin
        D07228 Demoxytocin (INN)
      H01BB02 Oxytocin
        D00089 Oxytocin (JP19/USP/INN)
      H01BB03 Carbetocin
        D07229 Carbetocin (USAN/INN/BAN)
  H01C HYPOTHALAMIC HORMONES
    H01CA Gonadotropin-releasing hormones
      H01CA01 Gonadorelin [DG:DG00499]
        D08027 Gonadorelin (INN)
        D00988 Gonadorelin hydrochloride (USP)
        D03267 Gonadorelin diacetate (JP19)
        D04361 Gonadorelin acetate (USP)
      H01CA02 Nafarelin [DG:DG00500]
        D08241 Nafarelin (INN)
        D00990 Nafarelin acetate (USAN)
    H01CB Somatostatin and analogues [DG:DG01588]
      H01CB01 Somatostatin
        D07431 Somatostatin (INN)
      H01CB02 Octreotide [DG:DG00501]
        D00442 Octreotide (USAN/INN)
        D02250 Octreotide acetate (JAN)
        D05230 Octreotide pamoate (USAN)
        D06495 Octreotide acetate (USP)
        D11204 Octreotide hydrochloride (USAN)
      H01CB03 Lanreotide
        D04666 Lanreotide acetate (JAN/USAN)
      H01CB04 Vapreotide [DG:DG00502]
        D06281 Vapreotide (USAN/INN)
        D09988 Vapreotide acetate (USAN)
      H01CB05 Pasireotide [DG:DG00503]
        D10147 Pasireotide (USAN)
        D10497 Pasireotide diaspartate
        D10566 Pasireotide pamoate (JAN)
      H01CB06 Paltusotine [DG:DG03248]
        D12477 Paltusotine (USAN/INN)
        D12478 Paltusotine hydrochloride (JAN/USAN)
    H01CC Anti-gonadotropin-releasing hormones
      H01CC01 Ganirelix [DG:DG00504]
        D08010 Ganirelix (INN)
        D04302 Ganirelix acetate (JAN/USAN)
      H01CC02 Cetrorelix [DG:DG00505]
        D07665 Cetrorelix (INN)
        D01685 Cetrorelix acetate (JAN/USAN)
      H01CC03 Elagolix [DG:DG01345]
        D09335 Elagolix (USAN/INN)
        D09336 Elagolix sodium (USAN)
      H01CC04 Linzagolix [DG:DG03061]
        D11608 Linzagolix (USAN/INN)
        D11609 Linzagolix choline (JAN/USAN)
      H01CC53 Elagolix, estradiol and norethisterone
        D12137 Elagolix, estradiol and norethisterone
      H01CC54 Relugolix, estradiol and norethisterone
        D12226 Relugolix, estradiol and norethindrone acetate
H02 CORTICOSTEROIDS FOR SYSTEMIC USE
  H02A CORTICOSTEROIDS FOR SYSTEMIC USE, PLAIN
    H02AA Mineralocorticoids
      H02AA01 Aldosterone
        D10528 Aldosterone (INN)
      H02AA02 Fludrocortisone [DG:DG00506]
        D07967 Fludrocortisone (INN)
        D00986 Fludrocortisone acetate (JP19/USP)
      H02AA03 Desoxycortone [DG:DG00507]
        D07792 Desoxycortone (INN)
        D03698 Desoxycorticosterone acetate (USP)
        D03699 Desoxycorticosterone pivalate (USP)
    H02AB Glucocorticoids
      H02AB01 Betamethasone [DG:DG00095]
        D00244 Betamethasone (JP19/USP/INN)
        D00972 Betamethasone sodium phosphate (JP19/USP)
        D01357 Betamethasone valerate (JP19/USP)
        D01402 Betamethasone acetate (JAN/USP)
        D01637 Betamethasone dipropionate (JP19/USP)
        D02032 Betamethasone butyrate propionate (JAN)
        D02286 Betamethasone benzoate (USP)
      H02AB02 Dexamethasone [DG:DG00011]
        D00292 Dexamethasone (JP19/USP/INN)
        D00975 Dexamethasone sodium phosphate (JAN/USP)
        D01510 Dexamethasone metasulfobenzoate sodium (JAN)
        D01615 Dexamethasone palmitate (JAN)
        D01632 Dexamethasone dipropionate (USAN)
        D01948 Dexamethasone valerate (JAN)
        D02174 Dexamethasone acetate (JAN/USP)
        D02591 Dexamethasone acefurate (USAN/INN)
        D02592 Dexamethasone beloxil (USAN)
        D07073 Dexamethasone cipecilate (JAN/INN)
        D07796 Dexamethasone 21-acetate
        D07797 Dexamethasone isonicotinate
        D07798 Dexamethasone sodium hemisulfate
        D07799 Dexamethasone 21-tebutate
        D07800 Dexamethasone 21-valerate
        D07801 Dexamethasone phenylpropionate
        D07802 Dexamethasone phosphate
      H02AB03 Fluocortolone [DG:DG00295]
        D04218 Fluocortolone (USAN/INN)
        D04219 Fluocortolone caproate (USAN)
        D07973 Fluocortolone 21-pivalate
      H02AB04 Methylprednisolone [DG:DG00410]
        D00407 Methylprednisolone (JP19/USP/INN)
